Fatty acid biosynthesis in Lactococcus lactis subsp. lactis (strain IL1403) (Streptococcus lactis)

Class: Lipid metabolism

Member: Acyl carrier protein, gene acpP (LL0772), UniProt Q9CHF9
  Location: Cytoplasm
  Function: Carrier of the growing fatty acid chain in fatty acid biosynthesis.
  Evidence for the pathway: by sequence model
Member: Beta-ketoacyl-[acyl-carrier-protein] synthase III, gene fabH (LL0771), UniProt Q9CHG0, EC 2.3.1.180
  malonyl-[ACP] + acetyl-CoA + H(+) = 3-oxobutanoyl-[ACP] + CO2 + CoA [RHEA:12080]
  Location: Cytoplasm
  Function: Catalyzes the condensation reaction of fatty acid synthesis by the addition to an acyl acceptor of two carbons from malonyl-ACP. Catalyzes the first condensation reaction which initiates fatty acid synthesis and may therefore play a role in governing the total rate of fatty acid production. Possesses both acetoacetyl-ACP synthase and acetyl transacylase activities. Its substrate specificity determines the biosynthesis of branched-chain and/or straight-chain of fatty acids.
  Evidence for the pathway: by sequence model
